MNXR204729: reaction in the MetaNetX namespace

Reaction: (4E)-decenoyl-CoA(4-) + FAD = FADH2 + (2E,4Z)-decadienoyl-CoA + 2 H(+)
Mass and charge balanced.
Compounds:
- (4E)-decenoyl-CoA(4-) (MNXM1105050; chebi:234369), C31H48N7O17P3S, charge -4, SMILES CCCCC/C=C/CCC(=O)SCCNC(=O)CCNC(=O)[C@H](O)C(C)(C)COP(=O)([O-])OP(=O)([O-])OC[C@H]1O[C@@H](N2C=NC3=C2N=CN=C3N)[C@H](O)[C@@H]1OP(=O)([O-])[O-]
- FAD (MNXM1364149; chebi:57692), C27H33N9O15P2, charge 0, SMILES CC1=CC2=C(C=C1C)N(C[C@H](O)[C@H](O)[C@H](O)COP(=O)(O)OP(=O)(O)OC[C@H]1O[C@@H](N3C=NC4=C3N=CN=C4N)[C@H](O)[C@@H]1O)C1=NC(=O)NC(=O)C1=N2
- FADH2 (MNXM1105762; chebi:58307), C27H33N9O15P2, charge -2, SMILES CC1=CC2=C(C=C1C)N(C[C@H](O)[C@H](O)[C@H](O)COP(=O)([O-])OP(=O)([O-])OC[C@H]1O[C@@H](N3C=NC4=C3N=CN=C4N)[C@H](O)[C@@H]1O)C1=C(N2)C(=O)NC(=O)N1
- (2E,4Z)-decadienoyl-CoA (MNXM1601; chebi:137593), C31H46N7O17P3S, charge -4, SMILES CCCCC/C=C\C=C\C(=O)SCCNC(=O)CCNC(=O)[C@H](O)C(C)(C)COP(=O)([O-])OP(=O)([O-])OC[C@H]1O[C@@H](N2C=NC3=C2N=CN=C3N)[C@H](O)[C@@H]1OP(=O)([O-])[O-]
- H(+) (MNXM1; mnx:PROTON), H, charge 1, SMILES [H+]

The same reaction in each source database:
- VMH FAOXC101C102m: Flavin adenine dinucleotide oxidized + 4-decenoylcoa => Flavin adenine dinucleotide reduced + 2,4-decadienoylcoa
- VMH RE1519X: Flavin adenine dinucleotide oxidized + 4-decenoylcoa => Flavin adenine dinucleotide reduced + 2,4-decadienoylcoa
